EC 6.3.3.2, 5-formyltetrahydrofolate cyclo-ligase (SABIO-RK enzyme)
Other names: 5-formyltetrahydrofolate cyclo-ligase (ADP-forming); 5,10-methenyltetrahydrofolate synthetase; formyltetrahydrofolic cyclodehydrase; 5-formyltetrahydrofolate cyclodehydrase
Class: Ligases > Forming carbon-nitrogen bonds > Cyclo-ligases

Reactions measured:
- ATP + 5-Formyltetrahydrofolate <-> ADP + Phosphate + 5,10-Methenyltetrahydrofolate
- ATP + (6S)-5-Formyltetrahydrofolyl-glutamate <-> ADP + Phosphate + 5,10-Methenyltetrahydrofolyl-glutamate
- ATP + 5-Formyltetrahydrofolyl-[Glu](5) <-> ADP + Phosphate + 5,10-Methenyltetrahydrofolyl-[Glu](5)
- ATP + 5-Formyltetrahydrofolyl-glutamate <-> ADP + Phosphate + 5,10-Methenyltetrahydrofolyl-glutamate